Gluconeogenesis in Mycolicibacterium smegmatis (Mycobacterium smegmatis)

Class: Carbohydrate biosynthesis

Member: Phosphoenolpyruvate carboxykinase [GTP], gene pckG, UniProt Q9AGJ6, EC 4.1.1.32
  oxaloacetate + GTP = phosphoenolpyruvate + GDP + CO2 [RHEA:10388] PMID:11278451, PMID:17015450
  Cofactors: Mn(2+)
  Regulation: Inhibited by oxalate and by alpha-ketoglutarate. In vitro, the enzyme is stimulated by reducing agents such as dithiothreitol (DTT), reduced glutathione and 2-mercaptoethanol.
  Location: Cytoplasm
  Evidence for the pathway: curator inference
Member: Glucose-6-phosphate isomerase, gene pgi, UniProt P96803, EC 5.3.1.9
  alpha-D-glucose 6-phosphate = beta-D-fructose 6-phosphate [RHEA:11816]
  Location: Cytoplasm
  Evidence for the pathway: by sequence model
